Glycidaldehyde
KEGG compound C19246
Also called: 2-Oxiranecarboxaldehyde

Properties
  Formula: C3H4O2
  Exact mass: 72.0211
  Mol weight: 72.06

Cross-references
  CAS: 765-34-4
  PubChem: 124489918
  ChEBI: 82332
